Organism: Homo sapiens

Regulation collected from pathway and interaction resources:
- Signalling regulators without a cited paper, each acts on [this gene product]: LTF, P4HB [EMBRACE, Fantom5, STRING, iTALK]; TF [Fantom5, STRING, iTALK]
- GATA1 (Erythroid transcription factor) induces transcription of [this gene product] [HTRI, HTRIdb, DoRothEA confidence D; PMID 19735555]
- GATA3 (Trans-acting T-cell-specific transcription factor GATA-3) induces transcription of [this gene product] [HTRI, HTRIdb, DoRothEA confidence D; PMID 19735555]

Intercellular roles and location: cell surface, plasma membrane, receptor, transmembrane

Target: GPR162
Identifier: Q16538
Protein name: Probable G protein-coupled receptor 162